Text mining of the figure suggests these Homo sapiens genes: GRK2, TSHR, GRK5

Caption: The role of GRK2 in thyroid cancer [118, 142, 143]: Regulation mechanism of GRK2 overexpression and GRK5 deficiency on thyrotropin receptor (TSHR) signaling pathway and cell fate. When GRK2 is overexpressed, on one hand, it cooperates with β-arrestin to induce receptor desensitization; on the other hand, it blocks the interaction between KRM-CT and TSHR, affects the Ser/Thr phosphorylation sites of TS5, inhibits the apoptotic process, and simultaneously promotes the accumulation of P53 protein, which in turn induces events such as cytochrome c release, ultimately facilitating the formation of apoptotic bodies. In addition, TSHR activation can mediate cAMP accumulation to regulate cell proliferation; however, in the case of GRK5 deficiency, the lack of feedback regulation leads to more significant accumulation of cAMP
Paper: Regulation of G protein-coupled receptor kinase 2 and its role in tumors. Chenmin Liu, et al. J Transl Med. 2026;24(NA). PMC12892777, F6
Pathway figure: GRK2 in thyroid cancer [118, 142, 143]: Regulation mechanism of GRK2 overexpression and GRK5 deficiency on thyrotropin receptor (TSHR) signaling pathway and cell fate
